MNXR196762: reaction in the MetaNetX namespace

Reaction: 7-hydroxyquinolin-2(1H)-one (MNXM1363667) + a reduced two electron carrier (MNXM36) = quinolin-7-ol (MNXM7730) + Acceptor (MNXM8975) + H2O (WATER)
Not balanced or not checked.
Compounds:
- 7-hydroxyquinolin-2(1H)-one (MNXM1363667; seedM:cpd32290), C9H7NO2, charge 0, SMILES O=C1C=CC2=CCC(=O)NC2=C1
- a reduced two electron carrier (MNXM36; metacycM:Donor-H2), H4*, charge 0, SMILES [H][*]([H])([H])[H]
- quinolin-7-ol (MNXM7730; chebi:48980), C9H7NO, charge 0, SMILES OC1=CC2=NC=CC=C2C=C1
- Acceptor (MNXM8975; keggC:C00028)
- H2O (WATER; mnx:WATER), H2O, charge 0, SMILES [H]O[H]

The same reaction in each source database:
- ModelSEED rxn43632: H2O + Acceptor + quinolin-7-ol = Donor-H2 + 7-hydroxyquinolin-2(1H)-one
